Automatic matches of the figure's words to Homo sapiens gene names (unchecked): PDCD4, EIF4E, EIF4B
Automatic matches of the figure's words to Mus musculus gene names (unchecked): Pdcd4, Eif4e, Apk, Eif4b

Caption: Regulation of eIF4F complex formation by PI3K/Akt/mTOR, MAPK/MNK, and AMPK pathways and drugs targeting these pathways. mTOR, a downstream effector of PI3K/Akt pathway, is a serine/threonine kinase which is the core of two protein complexes: mTORC1 and mTORC2. mTORC1 phosphorylates 4E-BP and the S6K1 kinase. 4E-BP phosphorylation leads to 4E-BP1/eIF4E dissociation and consequently formation of the eIF4F complex. S6K1 phosphorylation leads to its activation which in turn phosphorylates eIF4G, eIF4B, and PDCD4. Once phosphorylated, PDCD4 is degraded thus freeingeIF4A which can then join the eIF4F complex. Phosphorylated eIF4B stabilizes unwounded mRNA and stimulates eIF4A RNase and helicase activities. Phosphorylated S6K1 also inhibits the PI3K/Akt pathway by a feedback loop (dotted red line). mTORC2 can phosphorylate and activate Akt which inhibits IRES-dependent translation. MNKs are downstream effectors of the MAPK/MNK pathway able to phosphorylate eIF4E which then promotes mRNA translation initiation. Finally, the AMPK pathway modulates protein synthesis by inhibiting mTORC1 and consequently blocking 4E-BP/eIF4E dissociation and eIF4F complex formation. Drugs acting as activators or inhibitors of these different pathways are represented in green or in red, respectively. mTOR—mechanistic target of rapamycin; PI3K—phosphoinositide 3-kinase; Akt—protein kinase B; mTORC—mechanistic target of rapamycin complex; 4E-BP—eukaryotic translation initiation factor 4E-binding protein; S6K1—S6 kinase 1; eIF—eukaryotic initiation factor; PDCD4—programmed cell death 4; IRES—internal ribosome entry site; MAPK—Mitogen-activated protein kinase (MAPK); MNK—MAPK interacting protein kinases; AMPK—AMP-activated protein kinase. Phosphorylation is represented by a yellow sphere containing the letter P.
Paper: Relevance of Translation Initiation in Diffuse Glioma Biology and its Therapeutic Potential. Digregorio Marina, et al. Cells. 2019 Dec;8(12):1542. PMC6953081, F2
Pathway figure: Regulation of eIF4F complex formation by PI3K/Akt/mTOR, MAPK/MNK, and AMPK pathways and drugs targeting these pathways
